MNXR169821: reaction in the MetaNetX namespace

Reaction: reduced [NADPH--hemoprotein reductase] + (E)-(indol-3-yl)acetaldehyde oxime + O2 = oxidized [NADPH--hemoprotein reductase] + 1-aci-nitro-2-(1H-indol-3-yl)ethane + H2O
Not balanced or not checked.
Compounds:
- reduced [NADPH--hemoprotein reductase] (MNXM1090405; rheaG:11964)
- (E)-(indol-3-yl)acetaldehyde oxime (MNXM1364301; chebi:17545), C10H10N2O, charge 0, SMILES O/N=C/CC1=CNC2=C1C=CC=C2
- O2 (MNXM735438; chebi:15379), O2, charge 0, SMILES O=O
- oxidized [NADPH--hemoprotein reductase] (MNXM1090406; rheaG:11965)
- 1-aci-nitro-2-(1H-indol-3-yl)ethane (MNXM1107463; chebi:136445), C10H10N2O2, charge 0, SMILES [O-][N+](O)=CCC1=CNC2=C1C=CC=C2
- H2O (WATER; mnx:WATER), H2O, charge 0, SMILES [H]O[H]

The same reaction in each source database:
- Rhea 52184: (E)-(indol-3-yl)acetaldehyde oxime + reduced [NADPH--hemoprotein reductase] + O2 = 1-aci-nitro-2-(1H-indol-3-yl)ethane + oxidized [NADPH--hemoprotein reductase] + H2O + H(+)
